The role of Gas5 secondary structure transformation in glucocorticoid signal transduction
Understanding the Functions of Long Non-Coding RNAs through Their Higher-Order Structures. Rui Li, et al. Int J Mol Sci. 2016 May;17(5):702. PMC4881525, F6

The role of Gas5 secondary structure transformation in glucocorticoid signal transduction. Gas5 serves as a decoy for GR and removes it from the signaling pathway by changing its secondary structure. POL: Polymerase.
